# Lpar3, lysophosphatidic acid receptor 3 (Rattus norvegicus)

Lipid-related gene in the LIPID MAPS Proteome Database (LMP012735). Gene ID 66025. UniProt Q8K5E0.

Synonyms: Edg7;
Map Location: 2q44
Summary: G protein-coupled receptor for lysophosphatidic acid (LPA); may play a role in reproductive tissues [RGD, Feb 2006]
Function: Receptor for lysophosphatidic acid (LPA), a mediator of diverse cellular activities. Seems to be coupled to the G(i)/G(o) and G(q) families of heteromeric G proteins (By similarity)
Similarity: Belongs to the G-protein coupled receptor 1 family
Subcellular Location: Cell membrane ; Multi-pass membrane protein .
KEGG pathways: Neuroactive ligand-receptor interaction; PI3K-Akt signaling pathway; Rap1 signaling pathway
Reactome pathways: Class A/1 (Rhodopsin-like receptors); G alpha (i) signalling events; G alpha (q) signalling events; Gastrin-CREB signalling pathway via PKC and MAPK; GPCR downstream signaling; GPCR ligand binding; Lysosphingolipid and LPA receptors; Signaling by GPCR; Signal Transduction
GO function: G-protein alpha-subunit binding (IMP); lysophosphatidic acid receptor activity (IEA); phospholipid binding (IDA)
GO process: activation of MAPK activity (IEA); bleb assembly (IEA); G-protein coupled receptor signaling pathway (IMP); positive regulation of calcium ion transport (IMP); positive regulation of collateral sprouting (IEA); positive regulation of cytosolic calcium ion concentration involved in phospholipase C-activating G-protein coupled signaling pathway (IDA)
GO component: axon (IEA); integral component of membrane (IEA); plasma membrane (IEA)
Domains: G protein-coupled receptor, rhodopsin-like; GPCR, rhodopsin-like, 7TM; Lysophosphatidic acid receptor; Lysophosphatidic acid receptor EDG-7